#  ribonucleoside diphosphate reductase 1

Organism: Escherichia coli K-12
Cofactors: Adenosine triphosphate, Fe2+, Magnesium

## Subunits
Ribonucleoside-diphosphate reductase 1 subunit beta (nrdB, UniProt P69924), 2 copies, EC 1.17.4.1. Involved in oxidoreductase activity. Provides the precursors necessary for DNA synthesis. Catalyzes the biosynthesis of deoxyribonucleotides from the corresponding ribonucleotides. R2 contains the tyrosyl radical required for catalysis.
Ribonucleoside-diphosphate reductase 1 subunit alpha (nrdA, UniProt P00452), 2 copies, EC 1.17.4.1. Involved in oxidation-reduction process. Provides the precursors necessary for DNA synthesis. Catalyzes the biosynthesis of deoxyribonucleotides from the corresponding ribonucleotides. R1 contains the binding sites for both substrates and allosteric effectors and carries out the actual reduction of the ribonucleotide. It also provides redox- active cysteines.

## Reactions catalysed
CDP + reduced thioredoxin => Water + oxidized thioredoxin  + dCDP